Disease: Progressive encephalopathy with or without lipodystrophy
KEGG disease H03121
Category: Nervous system disease

Progressive encephalopathy with or without lipodystrophy (PELD) is an early onset, fatal neurodegenerative syndrome involving the cerebral cortex and basal ganglia. It has been reported that mutations in BSCL2 cause PELD. BSCL2 encodes the protein seipin, which is highly expressed in the brain. The function of seipin is incompletely understood. Thus, some studies indicate a role for the protein in adipogenesis, lipid metabolism, and lipid droplet biogenesis, while others have shown a potential neural involvement.

Genes:
BSCL2 (BSCL2 lipid droplet biogenesis associated, seipin)

Classification:
Human diseases in ICD-11 classification > 08 Diseases of the nervous system > Certain disorders of the nervous system > 8E47  Encephalopathy, not elsewhere classified

Cross-references:
ICD-11: 8E47
OMIM: 615924

References:
Guillen-Navarro E et al. A new seipin-associated neurodegenerative syndrome. J Med Genet 50:401-9 (2013) doi:10.1136/jmedgenet-2013-101525
